Muller2008_treshold_minimal (BioModels BIOMD0000000367)

Organism: Eukaryota
Publication: PMID 17936855
Annotated as: GO:0007596

Compartments: compartment_1 (size 1)

Species
- x: initial 4; fixed
- y: initial 0.2; fixed
- z: initial 0.4; fixed

Rules and equations
- d(x)/dt = (-r) * x * y + zeta * mu_x - zeta * x
- d(y)/dt = r * x * y - b * y * z - zeta * y
- d(z)/dt = (-b) * y * z + zeta * mu_z - zeta * z
- d(mu_z)/dt = epsilon * (y - k * (mu_z - mu_z_star))

Parameters
r = 0.2; mu_x = 4; zeta = 0.5; b = 1.5; mu_z = 0.4; epsilon = 0.002; k = 0.4; mu_z_star = 0.4